CB1 cannabinoid receptor-interacting protein 1 (gene CNRIP1, UniProt Q96F85, HMDBP07617, locus 2p14); also called CRIP-1

Organism: Homo sapiens
General function: Involved in protein binding
Specific function: Isoform 1 suppresses cannabinoid receptor CNR1-mediated tonic inhibition of voltage-gated calcium channels. Isoform 2 does not have this effect

Associated metabolites:
Calcium

References:
PMID 14702039, PMID 15815621, PMID 15489334, PMID 17974005, PMID 17895407